Caption: Backbone and headgroup relational depiction of mammalian sphingolipid biosynthesis. This alternative depiction of de novo sphingolipid biosynthesis displays how the pathway can be envisioned to start with a fatty acyl-CoA (palmitoyl-CoA in lower portion of panel A) that is condensed with Ser to form 3-ketosphinganine then sphinganine (at the center of the fan), which is N-acylated to produce different chain-length dihydroceramides (represented by the ring, with examples of chain lengths labeled in blue). Each dihydroceramide subspecies can be converted into families of dihydro-complex sphingolipids, which are symbolized by the blades. The upper portion of panel A shows some of the complex sphingolipids within each wedge (which are only a fraction of the actual number of compounds that can be made, as illustrated by Figures and , and the discussion in the text). Panel B displays further complexities related to the lipid backbones. The upper portion of panel B illustrates how the dihydroceramides from each sphingoid base backbone (in this case, d18:0 from palmitoyl-CoA) can be hydroxylated to phytoceramides (t18:0) and/or desaturated to ceramides (d18:1) (c.f., Figure ); the latter is also presumed to undergo further desaturation to form N-acyl-sphingadienes (d18:2). The blades radiating from each N-acyl-chain subspecies represents the complex sphingolipids, as explained for panel A. The lower portion of panel B shows that Ala or Gly are alternatively used by serine palmitoyltransferase to form m18:0 and m17:0 which are N-acylated and, to some degree, desaturated to N-acyl-m18:1’s and N-acyl-m17:1 (to date, backbone hydroxylation has not been noted). Note that these do not radiate into larger blades because headgroups cannot be added. Not shown are the utilization of other fatty acyl-CoAs, which would constitute parallel schemes like these, nor pathways where sphingolipids are turned over to generate intermediates that are recycled or turned over (although one can envision this occurring within the blades to return to the hub, with the apex of the hub representing the free sphingoid base). The symbols and abbreviations are the same as have been used in the other figures in this Review.
Paper: Sphingolipid and Glycosphingolipid Metabolic Pathways in the Era of Sphingolipidomics. Alfred H. Merrill. Chem Rev. 2011 Oct 12;111(10):6387-6422. PMC3191729, F9
Pathway figure: Backbone and headgroup relational depiction of mammalian sphingolipid biosynthesis
